Data on one enzyme class from the literature (BRENDA) (part 5 of 8)

Babady, N.E.; Pang, Y.P.; Elpeleg, O.; Isaya, G. Cryptic proteolytic activity of dihydrolipoamide dehydrogenase (2007), Proc. Natl. Acad. Sci. USA, 104, 6158-6163.
Organisms: Homo sapiens, Sus scrofa, Mus musculus
Substrates and products: lipoamide + NADH -> dihydrolipoamide + NAD+ [Homo sapiens]; mature frataxin + NADH -> denoted frataxin + NAD+ (cleavage by C-term DLD) [Mus musculus, Homo sapiens]; mature frataxin + NADH -> denoted frataxin + NAD+ (exhibits DLD activity but is proteolytically inactive against mature frataxin. Purified pig DLD preparation exhibits weak but clear proteolytic activity) [Sus scrofa]
Activators (+): activation of DLD proteolytic activity by high salt concentrations during hydroxyapatite fractionation, Freezingthawing results in further activation [Sus scrofa]; activation of DLD proteolytic activity by high salt concentrations during hydroxyapatite fractionation. Freezing-thawing results in further activation [Mus musculus]
Inhibitors (-): diisopropyl fluorophosphate (fully inhibits activity of the C-term protein) [Homo sapiens]; diisopropyl fluorophosphate (DLD is fully inactivated by 1 mM) [Mus musculus, Sus scrofa]
IC50: 0.00196 mM for diisopropyl fluorophosphate [Homo sapiens]
Localisation: mitochondrion [Mus musculus]
Source tissue: heart [Sus scrofa]; liver [Mus musculus]
Variants: D444V (shows weak proteolytic activity with mature frataxin substrate, but consistently cleaves mature frataxin to denoted frataxin products with faster kinetics than the wild-type) [Homo sapiens]; E431A (exhibits very similar expression levels and purification yields as the wild-type, but abolishes the proteolytic activity) [Homo sapiens]; H450A (shows an increase in proteolytic activity as compared with the wild-type) [Homo sapiens]; S456A (exhibits very similar expression levels and purification yields as the wild-type, but abolishes the proteolytic activity) [Homo sapiens]; S456A/D444V (low levels of residual activity) [Homo sapiens]
Cloning: wild-type DLD and mutant D444V expressed in Escherichia coli BL21 with an N-terminal six-histidine tag. C-term DLD, the interface domain residing the proteolytic activity of DLD, expressed in Escherichia coli without any tags [Homo sapiens]
Purification: by gel filtration [Mus musculus]; wild-type DLD and mutants purified by nickel affinity chromatography. C-term DLD purified to near homogeneity by a five-step procedure [Homo sapiens]
Application: degradation (S456 and E431 form a catalytic dyad in the DLD monomer, whereas H450, by forming a hydrogen bond with E431, may decrease the ability of E431 to polarize the hydroxyl group of S456) [Homo sapiens]

Chakraborty, S.; Sakka, M.; Kimura, T.; Sakka, K. Cloning and expression of a Clostridium kluyveri gene responsible for diaphorase activity (2008), Biosci. Biotechnol. Biochem., 72, 735-741.
Organisms: Clostridium kluyveri
Substrates and products: NADPH + H+ + oxidized 2,6-dichlorophenolindophenol -> NADP+ + reduced 2,6-dichlorophenolindophenol; nitrotetrazolium blue + NADH + H+ <=> reduced nitrotetrazolium blue + NAD+; oxidized 2,6-dichlorophenolindophenol + NADH -> ? + NAD+
Cofactors: FMN; NADH; NADPH
Metals and ions: Fe (amino acid sequence homology indicates the presence of a Fe-containing rubredoxin-like domain. The amount of iron is determined to be 1.1 molecule per rDiaA molecule by ICP atomic emission spectroscopy)
KM: 0.09 mM for NADH (native DiaA); 0.15 mM for NADH (recombinant DiaA); 0.35 mM for NADPH (recombinant DiaA); 0.5 mM for nitrotetrazolium blue (recombinant DiaA)
Subunits: trimer (gel filtration, 3 * 28000 Da)
Molecular weight: 18000 Da (native protein using SDS-PAGE); 24980 Da (predicted from cDNA); 28000 Da (recombinant protein using SDS-PAGE, in good agreement with the calculated molecular weight of recombinant DiaA); 86000 Da (native form of recombinant DiaA, gel filtration)
pH optimum: 8
pH range: 6-9
Temperature optimum: 40 °C
pH stability: 6-11 (enzyme loses its activity completely below pH 6 and above pH 11)
Thermal stability: 40 °C (recombinant enzyme is stable at 30°C upon 30 min of incubation without substrates, but incubation at 40°C and higher temperatures inactivated enzyme activity)
Cloning: expressed in Escherichia coli as a recombinant protein
Purification: enzmye from culture supernatant of Clostridium kluyveri is purified using a DEAE-toyopearl column and a TSK-GEL G-3000 column. Recombinant protein is purified using a HiTrap chelating HP column

de Mello, S.T.; de Miranda Neto, M.H.; Zanoni, J.N.; Furlan, M.M. Effects of insulin treatment on HuC/HuD, NADH diaphorase, and nNOS-positive myoenteric neurons of the duodenum of adult rats with acute diabetes (2009), Digest. Dis. Sci., 54, 731-737.
Organisms: Rattus norvegicus
Function: physiological function (effects of insulin treatment on HuC/HuD myoenteric neurons, NADH diaphorase, and nNOS-positive myoenteric neurons of the duodenum of adult rats with acute diabetes is investigated: The density of NADH diaphorase-positive neurons in animals from the diabetic group and in the insulin treated diabetic group is greater than in the control group, indicating that short-term diabetes increases the activity of respiratory chain enzymes)

Kikuchi, G.; Motokawa, Y.; Yoshida, T.; Hiraga, K. Glycine cleavage system: reaction mechanism, physiological significance, and hyperglycinemia (2008), Proc. Jpn. Acad. Ser. B Phys. Biol. Sci., 84, 246-263.
Organisms: no activity in Escherichia coli, Pisum sativum
Function: physiological function (last step of glycine cleavage system) [Pisum sativum]

Park, Y.H.; Patel, M.S. Characterization of interactions of dihydrolipoamide dehydrogenase with its binding protein in the human pyruvate dehydrogenase complex (2010), Biochem. Biophys. Res. Commun., 395, 416-419.
Organisms: Homo sapiens
Substrates and products: dihydrolipoamide + NAD+ <=> lipoamide + NADH
Cofactors: NAD+
Variants: D413A the mutant shows 85% activity in the forward reaction and 79% activity in the reverse reaction compared to the wild type enzyme; D413N the mutant shows 119% activity in the forward reaction and 96% activity in the reverse reaction compared to the wild type enzyme; H348A the mutant shows 60% activity in the forward reaction and 66% activity in the reverse reaction compared to the wild type enzyme; H348L the mutant shows 65% activity in the forward reaction and 74% activity in the reverse reaction compared to the wild type enzyme; R447A the mutant shows 110% activity in the forward reaction and 122% activity in the reverse reaction compared to the wild type enzyme; Y438A the mutant shows 100% activity in the forward reaction and 91% activity in the reverse reaction compared to the wild type enzyme; Y438F the mutant shows 100% activity in the forward reaction and 112% activity in the reverse reaction compared to the wild type enzyme; Y438H the mutant shows 99% activity in the forward reaction and 92% activity in the reverse reaction compared to the wild type enzyme
Cloning: expressed in Escherichia coli BL21 cells
Purification: Ni-NTA agarose column chromatography, gel filtration

Bryk, R.; Arango, N.; Venugopal, A.; Warren, J.D.; Park, Y.H.; Patel, M.S.; Lima, C.D.; Nathan, C. Triazaspirodimethoxybenzoyls as selective inhibitors of mycobacterial lipoamide dehydrogenase (2010), Biochemistry, 49, 1616-1627.
Organisms: Mycobacterium tuberculosis, Mycobacterium tuberculosis CDC 1551
Substrates and products: dihydrolipoamide + NAD+ -> lipoamide + NADH [Mycobacterium tuberculosis, Mycobacterium tuberculosis CDC 1551]
Cofactors: FAD [Mycobacterium tuberculosis]; NAD+ [Mycobacterium tuberculosis]
Inhibitors (-): 2-[8-(2,4-dimethoxybenzoyl)-4-oxo-1-phenyl-1,3,8-triazaspiro[4.5]dec-3-yl]-N-[3-(trifluoromethyl)benzyl]acetamide [Mycobacterium tuberculosis]; N-[2-(2,4-dichlorophenyl)ethyl]-2-[8-(2,4-dimethoxybenzoyl)-4-oxo-1-phenyl-1,3,8-triazaspiro[4.5]dec-3-yl]acetamide (most potent inhibitor, noncompetitive versus NADH, NAD+, and lipoamide) [Mycobacterium tuberculosis]
Ki: 0.000865 mM for N-[2-(2,4-dichlorophenyl)ethyl]-2-[8-(2,4-dimethoxybenzoyl)-4-oxo-1-phenyl-1,3,8-triazaspiro[4.5]dec-3-yl]acetamide (pH and temperature not specified in the publication) [Mycobacterium tuberculosis]
IC50: 0.0009 mM for N-[2-(2,4-dichlorophenyl)ethyl]-2-[8-(2,4-dimethoxybenzoyl)-4-oxo-1-phenyl-1,3,8-triazaspiro[4.5]dec-3-yl]acetamide (pH and temperature not specified in the publication) [Mycobacterium tuberculosis]; 0.002 mM for 2-[8-(2,4-dimethoxybenzoyl)-4-oxo-1-phenyl-1,3,8-triazaspiro[4.5]dec-3-yl]-N-[3-(trifluoromethyl)benzyl]acetamide (pH and temperature not specified in the publication) [Mycobacterium tuberculosis]
Variants: A181V (the mutant is not inhibited by N-(2,4-dichlorophenethyl)-2-[8-(2,4-dimethoxybenzoyl)-4-oxo-1-phenyl-1,3,8-triazaspiro-[4.5]decan-3-yl]acetamid compared to the wild type enzyme) [Mycobacterium tuberculosis]; A290R (the mutant is less sensitive to N-(2,4-dichlorophenethyl)-2-[8-(2,4-dimethoxybenzoyl)-4-oxo-1-phenyl-1,3,8-triazaspiro-[4.5]decan-3-yl]acetamid than the wild type enzyme) [Mycobacterium tuberculosis]; F269R (the mutant is less sensitive to N-(2,4-dichlorophenethyl)-2-[8-(2,4-dimethoxybenzoyl)-4-oxo-1-phenyl-1,3,8-triazaspiro-[4.5]decan-3-yl]acetamid than the wild type enzyme) [Mycobacterium tuberculosis]; G312A/L313G/L314P/Q315M (the mutant is less sensitive to N-(2,4-dichlorophenethyl)-2-[8-(2,4-dimethoxybenzoyl)-4-oxo-1-phenyl-1,3,8-triazaspiro-[4.5]decan-3-yl]acetamid than the wild type enzyme) [Mycobacterium tuberculosis]; L314P (the mutant is less sensitive to N-(2,4-dichlorophenethyl)-2-[8-(2,4-dimethoxybenzoyl)-4-oxo-1-phenyl-1,3,8-triazaspiro-[4.5]decan-3-yl]acetamid than the wild type enzyme) [Mycobacterium tuberculosis]; N209V (the mutant is less sensitive to N-(2,4-dichlorophenethyl)-2-[8-(2,4-dimethoxybenzoyl)-4-oxo-1-phenyl-1,3,8-triazaspiro-[4.5]decan-3-yl]acetamid than the wild type enzyme) [Mycobacterium tuberculosis]; R147T (the mutant is more sensitive to N-(2,4-dichlorophenethyl)-2-[8-(2,4-dimethoxybenzoyl)-4-oxo-1-phenyl-1,3,8-triazaspiro-[4.5]decan-3-yl]acetamid than the wild type enzyme) [Mycobacterium tuberculosis]; R347S (the mutant is not inhibited by N-(2,4-dichlorophenethyl)-2-[8-(2,4-dimethoxybenzoyl)-4-oxo-1-phenyl-1,3,8-triazaspiro-[4.5]decan-3-yl]acetamid compared to the wild type enzyme) [Mycobacterium tuberculosis]
Crystal structure: alone or in complex with inhibitor N-(2,4-dichlorophenethyl)-2-[8-(2,4-dimethoxybenzoyl)-4-oxo-1-phenyl-1,3,8-triazaspiro-[4.5]decan-3-yl]acetamide, hanging drop vapor diffusion method, using 100 mM Tris (pH 8.5), 10 mM NaCl, 11% (w/v) polyethylene glycol 10000, and 15% (v/v) ethylene glycol [Mycobacterium tuberculosis]
Cloning: expressed in Escherichia coli BL21(DE3) Codon Plus RLI cells [Mycobacterium tuberculosis]
Purification: Ni-NTA-agarose resin column chromatography and Superdex 200 gel filtration [Mycobacterium tuberculosis]

Tyagi, T.K.; Ponnan, P.; Singh, P.; Bansal, S.; Batra, A.; Collin, F.; Guillonneau, F.; Jore, D.; Patkar, S.A.; Saxena, R.K.; Parmar, V.S.; Rastogi, R.C.; Raj, H.G. Moonlighting protein in Starkeyomyces koorchalomoides: characterization of dihydrolipoamide dehydrogenase as a protein acetyltransferase utilizing acetoxycoumarin as the acetyl group donor (2009), Biochimie, 91, 868-875.
Organisms: Starkeyomyces koorchalomoides, Starkeyomyces koorchalomoides FDUS 0337
Substrates and products: alpha-lipoamide + NADH -> dihydrolipoamide + NAD+ [Starkeyomyces koorchalomoides, Starkeyomyces koorchalomoides FDUS 0337]
Cofactors: FAD [Starkeyomyces koorchalomoides]; NADH [Starkeyomyces koorchalomoides]
KM: 3.63 mM for alpha-lipoamide (in 0.1 mM Tris-HCl (pH 7.0), 0.0005 mM EDTA, 0.01 mM beta2-mercaptoethanol, at 37°C) [Starkeyomyces koorchalomoides]
Function: physiological function (the protein acetyltransferase activity of LADH can be attributed as a moonlighting function of the enzyme) [Starkeyomyces koorchalomoides]
Localisation: mitochondrion (mitochondrial matrix) [Starkeyomyces koorchalomoides]
Source tissue: mycelium [Starkeyomyces koorchalomoides]
Molecular weight: 50000 Da (SDS-PAGE) [Starkeyomyces koorchalomoides]
Cloning: expressed in Escherichia coli [Starkeyomyces koorchalomoides]
Purification: ammonium sulfate precipitation and Ni-NTA agarose column chromatography [Starkeyomyces koorchalomoides]

Kim, S.Y.; Kim, J. Roles of dihydrolipoamide dehydrogenase Lpd1 in Candida albicans filamentation (2010), Fungal Genet. Biol., 47, 782-788.
Organisms: Candida albicans, Candida albicans CAI-4
Substrates and products: dihydrolipoamide + NAD+ -> lipoamide + NADH [Candida albicans, Candida albicans CAI-4]
Cofactors: FAD [Candida albicans]; NAD+ [Candida albicans]
Function: malfunction (the homozygous deletion mutant lpd1/lpd1 is unable to grow on non-fermentable carbon sources including glycerol, ethanol, acetate, and citrate. In addition, the lpd1/lpd1 strain exhibits a slow-growth phenotype on glucose-containing media and a marked sensitivity to 0.5 mM of hydrogen peroxide and shows filamentation defects) [Candida albicans]; physiological function (dihydrolipoamide dehydrogenase Lpd1 is a catalytic component of pyruvate dehydrogenase complex. LPD1 is required for filamentous growth under a serum-containing hyphal-inducing condition) [Candida albicans]
Localisation: mitochondrion (Lpd1 protein is localized in the mitochondria during the logarithmic yeast growth and the filamentous growth) [Candida albicans]

Stibingerova, A.; Velvarska, H.; Kynclova, K.; Marounkova, B.; Spundova, M.; Entlicher, G. Lipoamide dehydrogenase and diaphorase catalyzed conversion of some NO donors to NO and reduction of NO scavenger 2-phenyl-4,4,5,5-tetramethylimidazoline-1-oxyl-3-oxide (PTIO) (2009), Gen. Physiol. Biophys., 28, 384-390.
Organisms: Bos taurus, Sus scrofa
Substrates and products: 2-phenyl-4,4,5,5-tetramethylimidazoline-1-oxyl-3-oxide + NADH -> ? [Sus scrofa, Bos taurus]; acetaldoxime + NADH -> ? [Sus scrofa, Bos taurus]; dihydrolipoamide + NAD+ -> lipoamide + NADH [Sus scrofa, Bos taurus]; formaldoxime + NADH -> ? [Sus scrofa, Bos taurus]; glycerol trinitrate + NADH -> ? [Sus scrofa, Bos taurus]; hydroxylamine hydrochloride + NADH -> ? [Sus scrofa, Bos taurus]; LAD is unable to convert formamidoxim, acetone oxime, acetohydroxamic acid, and Nomega-hydroxy-L-arginine [Sus scrofa, Bos taurus]; S-nitroso-N-acetylpenicillamine + NADH -> ? [Sus scrofa, Bos taurus]; S-nitrosoglutathione + NADH -> ? [Sus scrofa, Bos taurus]; sodium nitroprusside + NADH -> ? [Sus scrofa, Bos taurus]
Cofactors: FAD [Sus scrofa, Bos taurus]; NADH [Sus scrofa, Bos taurus]
Inhibitors (-): diphenyleneiodonium chloride [Bos taurus, Sus scrofa]; LAD is not inhibited by resorufin ethyl ether, phenidone, Nomega-nitro-L-arginine methyl ester hydrochloride, proadiphen hydrochloride, and miconazole nitrate [Bos taurus, Sus scrofa]
Ki: 0.29 mM for diphenyleneiodonium chloride (using acetaldoxime as substrate, in 50 mM Tris-HCl buffer (pH 7.6), at 37°C) [Sus scrofa]; 0.31 mM for diphenyleneiodonium chloride (using sodium nitroprusside as substrate, in 50 mM Tris-HCl buffer (pH 7.6), at 37°C) [Sus scrofa]; 0.35 mM for diphenyleneiodonium chloride (using S-nitrosoglutathione as substrate, in 50 mM Tris-HCl buffer (pH 7.6), at 37°C) [Sus scrofa]; 0.45 mM for diphenyleneiodonium chloride (using hydroxylamine hydrochloride as substrate, in 50 mM Tris-HCl buffer (pH 7.6), at 37°C) [Sus scrofa]; 0.56 mM for diphenyleneiodonium chloride (using formaldoxime as substrate, in 50 mM Tris-HCl buffer (pH 7.6), at 37°C) [Sus scrofa]; 0.6 mM for diphenyleneiodonium chloride (using glycerol trinitrate as substrate, in 50 mM Tris-HCl buffer (pH 7.6), at 37°C) [Sus scrofa]; 0.8 mM for diphenyleneiodonium chloride (using S-nitroso-N-acetylpenicillamine as substrate, in 50 mM Tris-HCl buffer (pH 7.6), at 37°C) [Sus scrofa]
IC50: 0.59 mM for diphenyleneiodonium chloride (using hydroxylamine hydrochloride as substrate, in 50 mM Tris-HCl buffer (pH 7.6), at 37°C) [Sus scrofa]; 0.68 mM for diphenyleneiodonium chloride (using sodium nitroprusside as substrate, in 50 mM Tris-HCl buffer (pH 7.6), at 37°C) [Sus scrofa]; 1.75 mM for diphenyleneiodonium chloride (using S-nitroso-N-acetylpenicillamine as substrate, in 50 mM Tris-HCl buffer (pH 7.6), at 37°C) [Sus scrofa]; 1.81 mM for diphenyleneiodonium chloride (using S-nitrosoglutathione as substrate, in 50 mM Tris-HCl buffer (pH 7.6), at 37°C) [Sus scrofa]; 1.93 mM for diphenyleneiodonium chloride (using glycerol trinitrate as substrate, in 50 mM Tris-HCl buffer (pH 7.6), at 37°C) [Sus scrofa]; 2.61 mM for diphenyleneiodonium chloride (using formaldoxime as substrate, in 50 mM Tris-HCl buffer (pH 7.6), at 37°C) [Sus scrofa]; 3.31 mM for diphenyleneiodonium chloride (using acetaldoxime as substrate, in 50 mM Tris-HCl buffer (pH 7.6), at 37°C) [Sus scrofa]
KM: 0.12 mM for S-nitrosoglutathione (in 50 mM Tris-HCl buffer (pH 7.6), at 37°C) [Sus scrofa]; 0.42 mM for S-nitroso-N-acetylpenicillamine (in 50 mM Tris-HCl buffer (pH 7.6), at 37°C) [Sus scrofa]; 0.44 mM for S-nitrosoglutathione (in the presence of superoxide dismutase, in 50 mM Tris-HCl buffer (pH 7.6), at 37°C) [Sus scrofa]; 0.46 mM for 2-phenyl-4,4,5,5-tetramethylimidazoline-1-oxyl-3-oxide (in 50 mM Tris-HCl buffer (pH 7.6), at 37°C) [Bos taurus]; 0.84 mM for sodium nitroprusside (in 50 mM Tris-HCl buffer (pH 7.6), at 37°C) [Sus scrofa]; 0.9 mM for glycerol trinitrate (in 50 mM Tris-HCl buffer (pH 7.6), at 37°C) [Sus scrofa]; 0.96 mM for acetaldoxime (in 50 mM Tris-HCl buffer (pH 7.6), at 37°C) [Sus scrofa]; 1.42 mM for glycerol trinitrate (in 50 mM Tris-HCl buffer (pH 7.6), at 37°C) [Bos taurus]; 1.45 mM for 2-phenyl-4,4,5,5-tetramethylimidazoline-1-oxyl-3-oxide (in 50 mM Tris-HCl buffer (pH 7.6), at 37°C) [Sus scrofa]; 2.26 mM for sodium nitroprusside (in the presence of superoxide dismutase, in 50 mM Tris-HCl buffer (pH 7.6), at 37°C) [Sus scrofa]; 2.27 mM for glycerol trinitrate (in the presence of superoxide dismutase, in 50 mM Tris-HCl buffer (pH 7.6), at 37°C) [Sus scrofa]; 2.73 mM for formaldoxime (in 50 mM Tris-HCl buffer (pH 7.6), at 37°C) [Sus scrofa]; 3.24 mM for Hydroxylamine hydrochloride (in 50 mM Tris-HCl buffer (pH 7.6), at 37°C) [Sus scrofa]; 5.48 mM for S-nitroso-N-acetylpenicillamine (in the presence of superoxide dismutase, in 50 mM Tris-HCl buffer (pH 7.6), at 37°C) [Sus scrofa]; 15.83 mM for formaldoxime (in the presence of superoxide dismutase, in 50 mM Tris-HCl buffer (pH 7.6), at 37°C) [Bos taurus]; 16.93 mM for glycerol trinitrate (in the presence of superoxide dismutase, in 50 mM Tris-HCl buffer (pH 7.6), at 37°C) [Bos taurus]; 17.18 mM for formaldoxime (in the presence of superoxide dismutase, in 50 mM Tris-HCl buffer (pH 7.6), at 37°C) [Sus scrofa]; 17.82 mM for formaldoxime (in 50 mM Tris-HCl buffer (pH 7.6), at 37°C) [Bos taurus]
Source tissue: heart [Sus scrofa]; intestine [Bos taurus]

Kurokawa, J.; Asano, M.; Nomoto, S.; Makino, Y.; Itoh, N. Gene cloning and characterization of dihydrolipoamide dehydrogenase from Microbacterium luteolum: A useful enzymatic regeneration system of NAD+ from NADH (2010), J. Biosci. Bioeng., 109, 218-223.
Organisms: Microbacterium luteolum, Microbacterium luteolum JCM 9174
Substrates and products: 1-methoxyphenazinium methosulfate + NADH -> ? + NAD+ (248.1% activity compared to lipoamide) [Microbacterium luteolum, Microbacterium luteolum JCM 9174]; 2,6-dimethoxy-1,4-benzoquinone + NADH -> ? + NAD+ (8.0% activity compared to lipoamide) [Microbacterium luteolum]; ferrocene + NADH -> ? + NAD+ (3.6% activity compared to lipoamide) [Microbacterium luteolum]; ferrocenecarboxylic acid + NADH -> ? + NAD+ (4.1% activity compared to lipoamide) [Microbacterium luteolum]; iodonitrotetrazolium chloride + NADH -> ? + NAD+ (19.3% activity compared to lipoamide) [Microbacterium luteolum]; lipoamide + NADH -> dihydrolipoamide + NAD+ (100% activity) [Microbacterium luteolum, Microbacterium luteolum JCM 9174]; menadione + NADH -> ? + NAD+ (2.9% activity compared to lipoamide) [Microbacterium luteolum, Microbacterium luteolum JCM 9174]; no activity with NADPH, potassium ferricyanide and methylene blue [Microbacterium luteolum, Microbacterium luteolum JCM 9174]; nitrotetrazolium blue + NADH -> ? + NAD+ (2.9% activity compared to lipoamide) [Microbacterium luteolum]; oxidized 2,6-dichlorophenolindophenol + NADH -> ? + NAD+ (233.4% activity compared to lipoamide) [Microbacterium luteolum, Microbacterium luteolum JCM 9174]; resazurin + NADH -> ? + NAD+ (155.8% activity compared to lipoamide) [Microbacterium luteolum]; resorufin + NADH -> ? + NAD+ (19.1% activity compared to lipoamide) [Microbacterium luteolum]; sulfonated tetrazolium WST-1 + NADH -> formazan derivative + NAD+ (39.2% activity compared to lipoamide) [Microbacterium luteolum]
Cofactors: FAD (1.34 mol FAD per 1 mol of subunit of the enzyme) [Microbacterium luteolum]; NADH (high affinity for NADH, no activity with NADPH) [Microbacterium luteolum]
Activators (+): NAD+ (0.2 mM NAD+ demonstrates a strong activating effect on LPD, and the activity is 5.2 times higher than that without NAD+) [Microbacterium luteolum]
KM: 0.0061 mM for NADH (in 50 mM potassium phosphate buffer (pH 6.0), at 25°C) [Microbacterium luteolum]; 3.3 mM for Lipoamide (in the presence of 0.2 mM NAD+, in 50 mM potassium phosphate buffer (pH 6.0), at 25°C) [Microbacterium luteolum]
Specific activity: 2.5 µmol/min/mg (crude extract, in the presence of 0.2 mM NAD+, in 50 mM potassium phosphate buffer (pH 6.0), at 25°C) [Microbacterium luteolum]; 59.2 µmol/min/mg (after 23.9fold purification, in the presence of 0.2 mM NAD+, in 50 mM potassium phosphate buffer (pH 6.0), at 25°C) [Microbacterium luteolum]
Function: physiological function (LPD is a useful biocatalyst for regenerating NAD+) [Microbacterium luteolum]
Subunits: homodimer (2 * 50000, SDS-PAGE) [Microbacterium luteolum]; homodimer (2 * 49912, calculated from amino acid sequence) [Microbacterium luteolum]
Molecular weight: 49912 Da (2 * 49912, calculated from amino acid sequence) [Microbacterium luteolum]; 50000 Da (2 * 50000, SDS-PAGE) [Microbacterium luteolum]; 102000 Da (native enzyme, gel filtration) [Microbacterium luteolum]
pH optimum: 6 [Microbacterium luteolum]
pH range: 6-7 (high activity in a pH range of 6.0 to 7.0) [Microbacterium luteolum]
Thermal stability: 55-70 °C (the remaining activity after thermal treatment at pH 7.0 for 15 min is 90% at 55°C, 80% at 60°C, 70% at 65 °C, and 45% at 70°C) [Microbacterium luteolum]
Cloning: expressed in Escherichia coli JM109 cells [Microbacterium luteolum]
Purification: DEAE-Toyopearl 650 M column chromatography, butyl-Toyopearl 650 M column chromatography, and TSK-gel G3000SW gel filtration [Microbacterium luteolum]

Chen, W.; Chi, Y.; Taylor, N.L.; Lambers, H.; Finnegan, P.M. Disruption of ptLPD1 or ptLPD2, genes that encode isoforms of the plastidial lipoamide dehydrogenase, confers arsenate hypersensitivity in Arabidopsis (2010), Plant Physiol., 153, 1385-1397.
Organisms: Arabidopsis thaliana
Substrates and products: DL-alpha-lipoamide + NADH -> dihydrolipoamide + NAD+
Cofactors: FAD; NADH
Function: malfunction (enhanced arsenate and arsenite sensitivity is due to the disruption of the plastidial LPD1 and LPD2 genes); physiological function (plastidial LPD expression quantitatively controls Arabidopsis arsenate sensitivity)
Localisation: chloroplast; plastid

Ambrus, A.; Torocsik, B.; Adam-Vizi, V. Periplasmic cold expression and one-step purification of human dihydrolipoamide dehydrogenase (2009), Protein Expr. Purif., 63, 50-57.
Organisms: Homo sapiens
Substrates and products: lipoic acid + NADH <=> dihydrolipoic acid + NAD+
Cofactors: FAD; NADH
Function: physiological function (dihydrolipoamide dehydrogenase is a FAD-linked subunit of 2-oxooglutarate, pyruvate and branched-chain amino acid dehydrogenases and the glycine cleavage system, transfering electrons from the dihydrolipoic acid prosthetic group to the NAD+ cofactor via its FAD center)
Subunits: homodimer (2 * 55000, SDS-PAGE)
Molecular weight: 55000 Da (2 * 55000, SDS-PAGE)
Cloning: expressed in Escherichia coli JM83 cells
Purification: Strep-Tactin Sepharose column chromatography

Ajith, V.K.; Prasad, R. A novel protein that binds to dnrN-dnrO intergenic region of Streptomyces peucetius purified by DNA affinity capture has dihydrolipoamide dehydrogenase activity (2009), Protein Expr. Purif., 67, 132-138.
Organisms: Streptomyces peucetius, Streptomyces peucetius 29050
Substrates and products: DL-lipoamide + NADH -> DL-dihydrolipoamide + NAD+ (specific substrate) [Streptomyces peucetius, Streptomyces peucetius 29050]
Cofactors: FAD [Streptomyces peucetius]; NADH [Streptomyces peucetius]
Specific activity: 22.4 µmol/min/mg (purified enzyme, at pH 6.5 and 25°C) [Streptomyces peucetius]
Molecular weight: 54000 Da (SDS-PAGE) [Streptomyces peucetius]
Cloning: expressed in Escherichia coli M15pREP4 cells [Streptomyces peucetius]
Purification: ammonium sulfate precipitation [Streptomyces peucetius]

Huo, J.; Shi, H.; Yao, Q.; Chen, H.; Wang, L.; Chen, K. Cloning and purification of recombinant silkworm dihydrolipoamide dehydrogenase expressed in Escherichia coli (2010), Protein Expr. Purif., 72, 95-100.
Organisms: Bombyx mori
Substrates and products: dihydrolipoamide + NAD+ <=> lipoamide + NADH; lipoamide + NADH <=> dihydrolipoamide + NAD+
Cofactors: FAD; NAD+
Specific activity: 0.344 µmol/min/mg (cell lysate, in 50 mM potassium phosphate buffer, pH 6.7, at 37°C); 6.65 µmol/min/mg (19.3fold purified enzyme, in 50 mM potassium phosphate buffer, pH 6.7, at 37°C)
Source tissue: larva
Cloning: expressed in Escherichia coli BL21(DE3) cells
Purification: Ni-NTA column chromatography

Wuebbeler, J.H.; Raberg, M.; Brandt, U.; Steinbuechel, A. Dihydrolipoamide dehydrogenases of Advenella mimigardefordensis and Ralstonia eutropha catalyze cleavage of 3,3-dithiodipropionic acid into 3-mercaptopropionic acid (2010), Appl. Environ. Microbiol., 76, 7023-7028.
Organisms: Advenella mimigardefordensis, Advenella mimigardefordensis DPN7, Cupriavidus necator, Cupriavidus necator ATCC 17699
Natural substrates and products: alpha-lipoamide + NADH + H+ -> dihydrolipoamide + NAD+ [Advenella mimigardefordensis, Cupriavidus necator, Advenella mimigardefordensis DPN7, Cupriavidus necator ATCC 17699]
Substrates and products: 5,5'-dithiobis-(2-nitrobenzoic acid) + NADH + H+ -> ? + NAD+ [Advenella mimigardefordensis, Cupriavidus necator, Advenella mimigardefordensis DPN7, Cupriavidus necator ATCC 17699]; alpha-lipoic acid + NADH + H+ -> dihydrolipoic acid + NAD+ [Advenella mimigardefordensis, Cupriavidus necator, Advenella mimigardefordensis DPN7, Cupriavidus necator ATCC 17699]
Cofactors: no cofactor: NADPH [Advenella mimigardefordensis, Cupriavidus necator]; NADH (highly specific) [Advenella mimigardefordensis, Cupriavidus necator]
Specific activity: 0.17 µmol/min/mg (substrate 5,5'-dithiobis-(2-nitrobenzoic acid), 30°C, pH 6.5) [Cupriavidus necator]; 0.19 µmol/min/mg (substrate 5,5'-dithiobis-(2-nitrobenzoic acid), 30°C, pH 6.5) [Advenella mimigardefordensis]; 4.7 µmol/min/mg (substrate alpha-lipoic acid, 30°C, pH 6.5) [Cupriavidus necator]; 7.8 µmol/min/mg (substrate alpha-lipoic acid, 30°C, pH 6.5) [Advenella mimigardefordensis]; 100 µmol/min/mg (substrate alpha-lipoamide, 30°C, pH 6.5) [Cupriavidus necator]; 110 µmol/min/mg (substrate alpha-lipoamide, 30°C, pH 6.5) [Advenella mimigardefordensis]
Subunits: x * 63489, calculated [Advenella mimigardefordensis]
Molecular weight: 63489 Da (x * 63489, calculated) [Advenella mimigardefordensis]
pI: 5.5 (calculated) [Advenella mimigardefordensis]
Cloning: expression in Escherichia coli [Advenella mimigardefordensis, Cupriavidus necator]

Kim, H. Characterization of two site-specific mutations in human dihydrolipoamide dehydrogenase (2013), Bull. Korean Chem. Soc., 34, 1621-1622.
Organisms: Homo sapiens
Substrates and products: dihydrolipoamide + NAD+ -> lipoamide + NADH + H+
KM: 0.06 mM for NAD+ (mutant P325A, pH 8.0, 37°C, presence of 1.5 mM EDTA); 0.09 mM for dihydrolipoamide (mutant P325A, pH 8.0, 37°C, presence of 1.5 mM EDTA); 0.19 mM for NAD+ (mutant W366A, pH 8.0, 37°C, presence of 1.5 mM EDTA); 0.19 mM for NAD+ (wild-type, pH 8.0, 37°C, presence of 1.5 mM EDTA); 0.58 mM for dihydrolipoamide (mutant W366A, pH 8.0, 37°C, presence of 1.5 mM EDTA); 0.64 mM for dihydrolipoamide (wild-type, pH 8.0, 37°C, presence of 1.5 mM EDTA)
kcat: 6 s-1 for dihydrolipoamide (mutant P325A, pH 8.0, 37°C, presence of 1.5 mM EDTA); 899 s-1 for dihydrolipoamide (wild-type, pH 8.0, 37°C, presence of 1.5 mM EDTA); 1032 s-1 for dihydrolipoamide (mutant W366A, pH 8.0, 37°C, presence of 1.5 mM EDTA)
Variants: P325A (mutation of highly conserved resdue in the central domain, about 150fold decrease in kcat value); W366A (mutation of highly conserved residue. kinetic parameters similar to wild-type)

Venugopal, A.; Bryk, R.; Shi, S.; Rhee, K.; Rath, P.; Schnappinger, D.; Ehrt, S.; Nathan, C. Virulence of Mycobacterium tuberculosis depends on lipoamide dehydrogenase, a member of three multienzyme complexes (2011), Cell Host Microbe, 9, 21-31.
Organisms: Mycobacterium tuberculosis
Function: physiological function (lipoamide dehydrogenase-deficient Mycobacterium tuberculosis is severely attenuated in wild type and immunodeficient mice. When dihydrolipoamide acyltransferase is absent, Mycobacterium tuberculosis upregulates an lipoamide dehydrogenase-dependent branched chain keto-acid dehydrogenase encoded by pdhA, pdhB, pdhC and lpdC. Without lipoamide dehydrogenase, Mycobacterium tuberculosis cannot metabolize branched chain amino acids and potentially toxic branched chain intermediates accumulate. Mycobacterium tuberculosis deficient in both dihydrolipoamide acyltransferase and pdhC phenocopies lipoamide Mycobycterium tuberculosis)

Enzyme: EC 1.8.1.4: dihydrolipoyl dehydrogenase.
Babady 2007, Protein: C57BL6 male mice [Mus musculus]
Babady 2007, Names used: dihydrolipoamide dehydrogenase [Mus musculus, Homo sapiens, Sus scrofa]; DLD [Mus musculus, Homo sapiens, Sus scrofa]
Chakraborty 2008c, Names used: diaphorase
de Mello 2009, Names used: NADH diaphorase
Kikuchi 2008, Names used: dihydrolipoamide dehydrogenase [Pisum sativum]; E3 protein component of 2-oxoacid dehydrogenase multienzyme complexes [Pisum sativum]; L-protein [Pisum sativum]
Park 2010a, Names used: E3 pyruvate dehydrogenase complex is composed of multiple copies of three catalytic components: pyruvate dehydrogenase (E1), dihydrolipoamide acetyltransferase (E2), and dihydrolipoamide dehydrogenase (E3)
Bryk 2010, Protein: lpdC (P9WHH8) [Mycobacterium tuberculosis, Mycobacterium tuberculosis CDC 1551]
Bryk 2010, Names used: lipoamide dehydrogenase [Mycobacterium tuberculosis]; LPD [Mycobacterium tuberculosis]
Tyagi 2009, Names used: dihydrolipoamide dehydrogenase [Starkeyomyces koorchalomoides]; LADH (LADH is an E3 component of pyruvate dehydrogenase complex with significant protein acetyltransferase activity) [Starkeyomyces koorchalomoides]; TAase (Starkeyomyces koorchalomoides transacetylase (TAase) is a dihydrolipoamide dehydrogenase and also exhibits diaphorase activity) [Starkeyomyces koorchalomoides]
Kim 2010, Names used: LPD1 [Candida albicans]
Stibingerova 2009, Names used: LAD [Sus scrofa, Bos taurus]; lipoamide dehydrogenase [Sus scrofa, Bos taurus]
Kurokawa 2010, Protein: lpdA (B6F1A8) [Microbacterium luteolum, Microbacterium luteolum JCM 9174]
Kurokawa 2010, Names used: dihydrolipoamide dehydrogenase [Microbacterium luteolum]; LPD [Microbacterium luteolum]
Chen 2010, Protein: ecotypes Col-0 and Col-2
Chen 2010, Names used: lipoamide dehydrogenase; LPD1 (plastidial LPD1 encodes one of the two E3 isoforms found in the plastidial pyruvate dehydrogenase complex); LPD2
Ambrus 2009, Protein: DLD (P09622)
Ambrus 2009, Names used: dihydrolipoamide dehydrogenase; E3 subunit of the alpha-ketoglutarate dehydrogenase complex; LADH
Ajith 2009, Names used: dihydrolipoamide dehydrogenase [Streptomyces peucetius]; DLDH [Streptomyces peucetius]
Huo 2010, Protein: Q8MUB0
Huo 2010, Names used: dihydrolipoamide dehydrogenase; DLDH
Wuebbeler 2010, Protein: pdhL (Q0KBV8) [Cupriavidus necator, Cupriavidus necator ATCC 17699]
Wuebbeler 2010, Names used: LpdA [Advenella mimigardefordensis]; pdhL [Cupriavidus necator]